HEY1
Type: protein
Organism: Homo sapiens
Identifier: Q9Y5J3
Protein name: Hairy/enhancer-of-split related with YRPW motif protein 1

Curated causal relations that act on it:
1. STK38 (Serine/threonine-protein kinase 38) up-regulates the activity of HEY1 by phosphorylation at Ser68 (RRDRINNsLSELRRL).
  Evidence (PMID 27129302; Homo sapiens): We have identified two related kinases, STK38 (serine/threonine kinase 38) and STK38L (serine/threonine kinase 38 like), which interact with and phosphorylate HEY1 at Ser-68.
2. DUX4 (Double homeobox protein 4) increases the expression of HEY1 by transcriptional regulation (indirect).
  Evidence (PMID 24278031; Homo sapiens): HEY1, a repressor of myogenesis, is activated by DUX4 through a MaLR promoter.
3. NOTCH (protein family: NOTCH1, NOTCH2, NOTCH4, NOTCH3) increases the expression of HEY1 by transcriptional regulation (indirect).
  Evidence (PMID 15207708; Mus musculus, C2C12 cell, osteoblast): Deltex, meltrin beta, ifi-202, and ifi-204 were also upregulated by notchic in the 2b4.11 t cell hybridoma, whereas ifi-d3 was expressed constitutively at relatively high levels and slightly upregulated by notchic, and pre-talfa was not expressed. Deltex, meltrin beta, pre-talfa, ifi-202, and ifi-204 were upregulated by notchic expression in the akr1 dp thymoma cell line, whereas ifi-d3 was not expressed
4. NOTCH1 (Neurogenic locus notch homolog protein 1) increases the expression of HEY1 by transcriptional regulation.
  Evidence (PMID 11486044; Mus musculus): These data establish that HERP2 is a novel primary target gene of Notch that, together with HES, may effect diverse biological activities of Notch
5. RBPJ/NOTCH (complex: NOTCH1, RBPJ, NOTCH) increases the expression of HEY1 by transcriptional regulation.
  Evidence (PMID 21193018; Homo sapiens, breast cancer cell): Activated NICD-RBP-Jk complex displaces co-repressors and recruits coactivator (co-A) mediating the transcription of target genes such as Hes-1 (hairy enhancer of split), cyclin D, Hey-1 (hairy/enhancer-of-split related with YRPW motif) and others [1213].